RHEA:33575: an inositol-1-phosphophytoceramide + beta-D-mannose = a mannosylinositol-1-phosphophytoceramide + H2O

Left side:
- an inositol-1-phosphophytoceramide [inositol-1-phosphophytoceramide(1−)]: CHEBI:139053; formula C11H19NO12PR2, charge -1; SMILES *C(=O)N[C@@H](COP(=O)([O-])O[C@@H]1[C@H](O)[C@H](O)[C@@H](O)[C@H](O)[C@H]1O)[C@H](O)[C@@H](*)O
- beta-D-mannose [β-D-mannose]: CHEBI:28563; formula C6H12O6, charge 0; SMILES OC[C@H]1O[C@@H](O)[C@@H](O)[C@@H](O)[C@@H]1O
Right side:
- a mannosylinositol-1-phosphophytoceramide [mannosylinositol-1-phosphophytoceramide(1−)]: CHEBI:139066; formula C17H29NO17PR2, charge -1; SMILES *C(=O)N[C@@H](COP(=O)([O-])O[C@@H]1[C@H](O)[C@H](O)[C@@H](O)[C@H](O)[C@H]1OC1O[C@H](CO)[C@@H](O)[C@H](O)[C@@H]1O)[C@H](O)[C@@H](*)O
- H2O [water]: CHEBI:15377; formula H2O, charge 0; SMILES O
Reaction SMILES (left to right): *C(=O)N[C@@H](COP(=O)([O-])O[C@@H]1[C@H](O)[C@H](O)[C@@H](O)[C@H](O)[C@H]1O)[C@H](O)[C@@H](*)O.OC[C@H]1O[C@@H](O)[C@@H](O)[C@@H](O)[C@@H]1O>>*C(=O)N[C@@H](COP(=O)([O-])O[C@@H]1[C@H](O)[C@H](O)[C@@H](O)[C@H](O)[C@H]1OC1O[C@H](CO)[C@@H](O)[C@H](O)[C@@H]1O)[C@H](O)[C@@H](*)O.[H]O[H]
Status: approved, chemically balanced.
